Amino Acids, Peptides, and Proteins
Rattus norvegicus, Comparative Toxicogenomics Database, MeSH D000602

Amino Acids, Peptides, and Proteins results in increased expression of mRNA:
- Casp3, Ccnd1, Cdk4, Cdkn1a, Ctnnb1, Fos, Slc3a2, Slc43a2, Slc7a5, Slc7a7, Slc7a8, Tnf, Tp53 (PMID 23747718)
- Plat (PMID 24599349)

Amino Acids, Peptides, and Proteins results in increased activity of protein:
- Mtor (PMID 24599349)

Interactions in context:
- Amino Acids, Peptides, and Proteins inhibits the reaction [Carbamazepine results in increased expression of ABCB1 protein] (PMID 18473823)
- Amino Acids, Peptides, and Proteins inhibits the reaction [Levetiracetam results in increased expression of ABCB1 protein] (PMID 18473823)
- Amino Acids, Peptides, and Proteins inhibits the reaction [Phenobarbital results in increased expression of ABCB1 protein] (PMID 18473823)
- Amino Acids, Peptides, and Proteins inhibits the reaction [Phenytoin results in increased expression of ABCB1 protein] (PMID 18473823)
- Amino Acids, Peptides, and Proteins inhibits the reaction [Tiagabine results in increased expression of ABCB1 protein] (PMID 18473823)
- Amino Acids, Peptides, and Proteins inhibits the reaction [Topiramate results in increased expression of ABCB1 protein] (PMID 18473823)
- BDNF protein inhibits the reaction [Cocaine results in increased abundance of Amino Acids, Peptides, and Proteins] (PMID 19321768)
- Resveratrol inhibits the reaction [Amino Acids, Peptides, and Proteins results in increased activity of MTOR protein] (PMID 24599349)
- Amino Acids, Peptides, and Proteins results in increased expression of and results in increased activity of PLAT protein (PMID 24599349)
- U 0126 inhibits the reaction [Amino Acids, Peptides, and Proteins results in increased activity of PLAT protein] (PMID 24599349)
- U 0126 inhibits the reaction [Amino Acids, Peptides, and Proteins results in increased expression of PLAT mRNA] (PMID 24599349)
- [Choline deficiency co-treated with Amino Acids, Peptides, and Proteins] results in increased expression of PTGS2 protein (PMID 11872629)

Effects on cell and tissue processes:
- Amino Acids, Peptides, and Proteins affects positive regulation of MAPK cascade, in Brain, Neurons, Cells, Cultured (PMID 24599349)
- Resveratrol inhibits the reaction [Amino Acids, Peptides, and Proteins affects positive regulation of MAPK cascade], in Brain, Neurons, Cells, Cultured (PMID 24599349)
- Amino Acids, Peptides, and Proteins affects positive regulation of neuron death, in Brain, Neurons, Cells, Cultured (PMID 24599349)
- Resveratrol inhibits the reaction [Amino Acids, Peptides, and Proteins affects positive regulation of neuron death], in Brain, Neurons, Cells, Cultured (PMID 24599349)
- Amino Acids, Peptides, and Proteins affects positive regulation of protein kinase B signaling, in Brain, Neurons, Cells, Cultured (PMID 24599349)
- Resveratrol inhibits the reaction [Amino Acids, Peptides, and Proteins affects positive regulation of protein kinase B signaling], in Brain, Neurons, Cells, Cultured (PMID 24599349)
- [Amino Acids, Peptides, and Proteins co-treated with zinc protoporphyrin co-treated with Oxygen deficiency] affects the reaction [Phenylephrine affects positive regulation of vasoconstriction], in Aorta, Thoracic (PMID 9756530)
- [Amino Acids, Peptides, and Proteins co-treated with zinc protoporphyrin co-treated with sodium arsenite] affects the reaction [Phenylephrine affects positive regulation of vasoconstriction], in Aorta, Thoracic (PMID 9756530)
- Amino Acids, Peptides, and Proteins promotes the reaction [Phenylephrine affects positive regulation of vasoconstriction], in Aorta, Thoracic (PMID 9756530)
- Oxygen deficiency inhibits the reaction [Amino Acids, Peptides, and Proteins promotes the reaction [Phenylephrine affects positive regulation of vasoconstriction]], in Aorta, Thoracic (PMID 9756530)
